MNXR108597: indole-3-acetamide hydro-lyase

Reaction: (indol-3-yl)acetonitrile + H2O = indole-3-acetamide
Mass and charge balanced.
Compounds:
- (indol-3-yl)acetonitrile (MNXM1746; chebi:17566), C10H8N2, charge 0, SMILES N#CCC1=CNC2=C1C=CC=C2
- H2O (WATER; mnx:WATER), H2O, charge 0, SMILES [H]O[H]
- indole-3-acetamide (MNXM2239; chebi:16031), C10H10N2O, charge 0, SMILES NC(=O)CC1=CNC2=CC=CC=C12
EC numbers: 4.2.1.84 (nitrile hydratase)

The same reaction in each source database:
- KEGG R04020 (indole-3-acetamide hydro-lyase): (Indol-3-yl)acetamide <=> 3-Indoleacetonitrile + H2O
- MetaCyc RXN-7567 (indole-3-acetonitrile hydratase): (indol-3-yl)acetamide <= (indol-3-yl)acetonitrile + H2O
- ModelSEED rxn02823 (Indole-3-acetamide hydro-lyase; R04020; indole-3-acetonitrile hydratase): Indole-3-acetamide = H2O + 3-Indoleacetonitrile
